FOLR2 (folate receptor 2 (fetal))
Signalling relations curated in SPIKE. Organism: Homo sapiens.

- Interacts with: CDR2 (Y2H) [PMID 17145710]